Reaction: (2Z,4S,5R)-2-amino-4,5,6-trihydroxyhex-2-enoate + H2O = 2-amino-2-deoxy-D-gluconate
Mass and charge balanced.
Compounds:
- (2Z,4S,5R)-2-amino-4,5,6-trihydroxyhex-2-enoate (MNXM162603; chebi:131706), C6H11NO5, charge 0, SMILES [NH3+]/C(=C\[C@H](O)[C@H](O)CO)C(=O)[O-]
- H2O (WATER; mnx:WATER), H2O, charge 0, SMILES [H]O[H]
- 2-amino-2-deoxy-D-gluconate (MNXM2469; chebi:58269), C6H13NO6, charge 0, SMILES [NH3+][C@@H](C(=O)[O-])[C@@H](O)[C@H](O)[C@H](O)CO

The same reaction in each source database:
- KEGG: 2-Amino-2-deoxy-D-gluconate <=> (2Z,4S,5R)-2-Amino-4,5,6-trihydroxyhex-2-enoate + H2O
- MetaCyc: 2-amino-2-deoxy-D-gluconate = (2Z,4S,5R)-2-amino-4,5,6-trihydroxyhex-2-enoate + H2O + H+
- Rhea: 2-amino-2-deoxy-D-gluconate = (2Z,4S,5R)-2-amino-4,5,6-trihydroxyhex-2-enoate + H2O
- ModelSEED: Glucosaminate = H2O + (2Z,4S,5R)-2-amino-4,5,6-trihydroxyhex-2-enoate

Names: glucosaminate ammonia-lyase
EC numbers: 4.3.1.9 (glucosaminate ammonia-lyase)
Source identifiers: KEGG R10773, MetaCyc RXN-15571, Rhea 49536, ModelSEED rxn47557
MetaNetX MNXR128970
